Data on one enzyme class from the literature (BRENDA)
Reaction: ATP + L-glutamate + tRNAAsp = AMP + diphosphate + L-glutamyl-tRNAAsp

Dubois, D.Y.; Blaise, M.; Becker, H.D.; Campanacci, V.; Keith, G.; Giege, R.; Cambillau, C.; Lapointe, J.; Kern, D. An aminoacyl-tRNA synthetase-like protein encoded by the Escherichia coli yadB gene glutamylates specifically tRNAAsp (2004), Proc. Natl. Acad. Sci. USA, 101, 7530-7535.
Organisms: Escherichia coli
Substrates and products: ATP + L-glutamate + tRNAAsp -> AMP + diphosphate + L-glutamyl-tRNAAsp
KM: 0.00015 mM for tRNAAsp (pH 7.2, 37°C); 0.17 mM for ATP (pH 7.2, 37°C); 3 mM for L-glutamate (pH 7.2, 37°C)
kcat: 2.2 s-1 for L-glutamate (pH 7.2, 37°C)
kcat/KM: 0.73 mM-1 s-1 for L-glutamate (pH 7.2, 37°C); 14700 mM-1 s-1 for tRNAAsp (pH 7.2, 37°C)

Blaise, M.; Becker, H.; Lapointe, J.; Cambillau, C.; Giege, R.; Kern, D. Glu-Q-tRNAAsp synthetase coded by the yadB gene, a new paralog of aminoacyl-tRNA synthetase that glutamylates tRNAAsp anticodon (2005), Biochimie, 87, 847-861.
Organisms: Escherichia coli
Substrates and products: ATP + L-glutamate + tRNAAsp -> AMP + diphosphate + L-glutamyl-tRNAAsp (enzyme YadB activates glutamate in the absence of tRNA and transfers the activated glutamate not on tRNAGlu but instead on tRNAAsp. tRNAAsp is able to accept two amino acids: aspartate charged by aspartyl-tRNA synthetase and glutamate charged byYadB. YadB transfers the activated glutamate on the cyclopenthene-diol ring of the modified nucleoside queuosine posttranscriptionally inserted at the wobble position of the anticodon-loop to form glutamylqueuosine); among Escherichia coli tRNAs containing queuosine in the wobble position, only tRNAAsp is substrate ofYadB. No substrate: D-glutamate
Inhibitors (-): glutamol-adenosine monophosphate (non-hydrolyzable analog of glutamyl-AMP, inhibits the ATP-diphosphate exchange competitively with respect to L-glutamate and ATP)
Ki: 0.0002 mM for glutamol-adenosine monophosphate (pH 7.2, 37°C, cosubstrate ATP); 0.00044 mM for glutamol-adenosine monophosphate (pH 7.2, 37°C, cosubstrate L-glutamate)
KM: 0.4 mM for ATP (pH 7.2, 37°C); 0.43 mM for ATP (pH 7.2, 37°C, presence of tRNAGlu); 0.5 mM for L-glutamate (pH 7.2, 37°C, presence of tRNAGlu); 5.3 mM for L-glutamate (pH 7.2, 37°C)
kcat: 12 s-1 for L-glutamate (pH 7.2, 37°C, presence of tRNAGlu); 18 s-1 for L-glutamate (pH 7.2, 37°C)

Campanacci, V.; Dubois, D.Y.; Becker, H.D.; Kern, D.; Spinelli, S.; Valencia, C.; Pagot, F.; Salomoni, A.; Grisel, S.; Vincentelli, R.; Bignon, C.; Lapointe, J.; Giege, R.; Cambillau, C. The Escherichia coli YadB gene product reveals a novel aminoacyl-tRNA synthetase like activity (2004), J. Mol. Biol., 337, 273-283.
Organisms: Escherichia coli
Substrates and products: ATP + L-glutamate + tRNA -> AMP + diphosphate + L-glutamyl-tRNA (acceptor is unfractionated RNA; product: the activation step of L-glutamate is tRNA-independent); enzyme does not catalyse attachment of the activated L-glutamate to Escherichia coli tRNAGlu
Metals and ions: Zn2+ (enzyme possesses a Zn2+ ion located in the putative tRNA acceptor stem-binding domain. The Zn2+ ion is coordinated by three cysteine and a tyrosine ligand)
Inhibitors (-): glutamol-adenosine monophosphate
Ki: 0.2 mM for glutamol-adenosine monophosphate (pH 7.2, 37°C, substrate ATP, activation of L-glutamate); 0.44 mM for glutamol-adenosine monophosphate (pH 7.2, 37°C, substrate L-glutamate, activation of L-glutamate)
KM: 0.5 mM for ATP (pH 7.2, 37°C, activation of L-glutamate); 6 mM for L-glutamate (pH 7.2, 37°C, activation of L-glutamate)
kcat: 14 s-1 for L-glutamate (pH 7.2, 37°C, activation of L-glutamate)
Crystal structure: determination of strucure by molecular replacement, to 1.5 A resolution. Enzyme possesses a Zn2+ located in the putative tRNA acceptor stem-binding domain. The Zn2+ ion is coordinated by three cysteine and a tyrosine ligand

Caballero, V.C.; Toledo, V.P.; Maturana, C.; Fisher, C.R.; Payne, S.M.; Salazar, J.C. Expression of Shigella flexneri gluQ-rs gene is linked to dksA and controlled by a transcriptional terminator (2012), BMC Microbiol., 12, 226.
Organisms: Shigella flexneri, Shigella flexneri 2457T / ATCC 700930
Natural substrates and products: ATP + L-glutamate + tRNAAsp -> AMP + diphosphate + L-glutamyl-tRNAAsp [Shigella flexneri, Shigella flexneri 2457T / ATCC 700930]
Function: physiological function (the enzyme play a role in some stress responses but is not essential for invasion or intracellular growth of Shigella flexneri) [Shigella flexneri]
Subunits: x * about 30000, SDS-PAGE [Shigella flexneri]
Cloning: expressed in Escherichia coli BL21(DE3) cells [Shigella flexneri]
Purification: partially purified by affinity chromatography [Shigella flexneri]

Ray, S.; Banerjee, V.; Blaise, M.; Banerjee, B.; Das, K.P.; Kern, D.; Banerjee, R. Critical role of zinc ion on E. coli glutamyl-queuosine-tRNA(Asp) synthetase (Glu-Q-RS) structure and function (2014), Protein J., 33, 143-149 .
Organisms: Escherichia coli
Natural substrates and products: ATP + L-glutamate + tRNAAsp -> AMP + diphosphate + L-glutamyl-tRNAAsp
Substrates and products: Glu-Q-RS glutamylates the Q34 residue of the anticodon of tRNAAsp, hence it is a tRNA hypermodifying enzyme
Cofactors: ATP
Metals and ions: Mg2+ (required); Zn2+ (required, tetracoordinated to residues Cys101, Cys103, Cys119 and Tyr115. The zinc ion has a high impact on the enzyme structure and function. Enzyme Glu-Q-RS contain a single zinc-binding site in their putative tRNA acceptor stem-binding domain. Quantification by X-ray fluorescence spectrometry technique. Absence of saturating zinc in solution displays dramatic change in the solubility of the protein)
Function: evolution (glutamyl-QtRNA Asp synthetase (Glu-Q-RS) from Escherichia coli is a paralogue of glutamyl-tRNA synthetase, GluRS, both containing one zinc ion); malfunction (Absence of saturating zinc in solution displays dramatic change in the solubility of the protein)
Variants: C101S/C103S (site-directed mutagenesis, in the mutant the zinc ion still remains coordinated but the variant becomes structurally labile and acquires aggregation capacity. The extent of aggregation of the protein is significantly decreased in presence of the small substrates and more particularly by adenosine triphosphate. Addition of zinc increases significantly the solubility of the variant. The aminoacylation assay reveals a decrease in activity of the mutant even after addition of zinc as compared to the wild-type, although the secondary structure of the protein is not altered. Unlike wild type Glu-Q-RS, the mutant shows a strong tendency to aggregate in solution at room temperature, addition of a saturating concentration of the small substrate ATP and/or L-Glu decreases the rate of aggregation of C101S/C103S Glu-Q-RS, ATP has the most efficient effect)
Subunits: determination and comparisons of three-dimensional structures of free enzyme Glu-Q-RS and Glu-bound Glu-Q-RS
pH optimum: 7.5 (assay at)
Temperature optimum: 37 °C (assay at)
Cloning: gene gluQ, recombinant expression of wild-type and mutant enzymes in Escherichia coli strain BL21(DE3) Rosetta II

Ray, S.; Blaise, M.; Roy, B.; Ghosh, S.; Kern, D.; Banerjee, R. Fusion with anticodon binding domain of GluRS is not sufficient to alter the substrate specificity of a chimeric Glu-Q-RS (2014), Protein J., 33, 48-60 .
Organisms: Escherichia coli
Natural substrates and products: ATP + L-glutamate + tRNAAsp -> AMP + diphosphate + L-glutamyl-tRNAAsp (the enzyme glutamylates the queuosine Q34 nucleotide of the anticodon of tRNAAsp)
Substrates and products: the enzyme cannot aminoacylate tRNAGlu in vitro
Cofactors: ATP
Cloning: expressed in Escherichia coli BL21(DE3) cells

Enzyme: EC 6.1.1.B3: glutamyl-Q-tRNA(Asp) ligase.
Class: Ligases > Forming carbon-oxygen bonds > Ligases forming aminoacyl-tRNA and related compounds
Synonyms: gluQ, GluQ-RS, glutamyl queuosine-tRNAAsp synthetase, Glutamyl-Q tRNA(Asp) synthetase, YadB
BRENDA pathways: glutamate and glutamine metabolism
Dubois 2004, Protein: gluQ (P27305)
Blaise 2005, Protein: gluQ (P27305)
Blaise 2005, Names used: gluQ; Glutamyl-Q tRNA(Asp) synthetase; YadB
Campanacci 2004, Protein: gluQ (P27305)
Caballero 2012, Names used: GluQ-RS [Shigella flexneri]; glutamyl queuosine-tRNAAsp synthetase [Shigella flexneri]
Ray 2014a, Protein: gluQ (P27305)
Ray 2014a, Names used: Glu-Q-RS; gluQ; glutamyl-queuosine-tRNAAsp synthetase
Ray 2014b, Names used: Glu-Q-RS; glutamyl-queuosine-tRNAAsp synthetase; YadB